Organism: Homo sapiens
Specific function: Involved in cell adhesion. Contributes to integrin activation. When coexpressed with talin, potentiates activation of ITGA2B. Required for normal keratinocyte proliferation. Required for normal polarization of basal keratinocytes in skin, and for normal cell shape. Required for normal adhesion of keratinocytes to fibronectin and laminin, and for normal keratinocyte migration to wound sites. May mediate TGF-beta 1 signaling in tumor progression.
Domains: PH (PF00169), FERM_M (PF00373), Kindlin_2_N (PF18124)

## Associated metabolites
TGF-beta

## Gene Ontology
Biological process: cell adhesion; integrin-mediated signaling pathway; cell-matrix adhesion; negative regulation of gene expression; positive regulation of transforming growth factor beta production; negative regulation of canonical Wnt receptor signaling pathway; keratinocyte proliferation; negative regulation of protein import into nucleus; basement membrane organization; positive regulation of cell-matrix adhesion; positive regulation of integrin activation; positive regulation of wound healing, spreading of epidermal cells; positive regulation of transforming growth factor beta receptor signaling pathway; positive regulation of cell adhesion mediated by integrin; establishment of epithelial cell polarity; keratinocyte migration; negative regulation of stem cell proliferation; negative regulation of timing of anagen
Cellular component: cytosol; cytoplasm; cell junction; cytoskeleton; ruffle membrane; focal adhesion; cell periphery; cell-substrate junction
Molecular function: actin filament binding; integrin binding

## References
PMID 14702039, PMID 15489334, PMID 18669648, PMID 11780052, PMID 20068231, PMID 23186163, PMID 21269460, PMID 12697302, PMID 12789646, PMID 12668616, PMID 14634021, PMID 17012746, PMID 19804783, PMID 21936020

Protein: Fermitin family homolog 1 (gene FERMT1, UniProt Q9BQL6, HMDBP14561); also called Kindlerin, Kindlin syndrome protein, Kindlin-1, Unc-112-related protein 1